ATP6V0A2: pathway-derived functional interactions
Reactome functional interaction network. Organism: Homo sapiens.

ATP6V0A2 is functionally linked, without direction, to [same complex, shared input] ATP6AP1.
ATP6V0A2 is functionally linked, without direction, to [same complex] ATP6V0A1, ATP6V0A4, ATP6V0B, ATP6V0C, ATP6V0D1, ATP6V0D2, ATP6V0E1, ATP6V0E2, ATP6V1A, ATP6V1B1, ATP6V1B2, ATP6V1C1, ATP6V1C2, ATP6V1D, ATP6V1E1, ATP6V1E2, ATP6V1F, ATP6V1G1, ATP6V1G2, ATP6V1G3, ATP6V1H, TCIRG1.